Ppap2b, phosphatidic acid phosphatase type 2B (Rattus norvegicus)

Lipid-related gene in the LIPID MAPS Proteome Database (LMP012963). Gene ID 192270. UniProt Q6IMX4.

Synonyms: Dri42;
Alternate names: lipid phosphate phosphohydrolase 3; PAP2b; PAP-2b; PAP2-beta; ER transmembrane protein Dri 42; phosphatidic acid phosphatase 2b; phosphatidate phosphohydrolase type 2b; differentially expressed in rat intestine 42;
Map Location: 5q34
Summary: an endoplasmic reticulum resident protein; upregulated during epithelial differentiation [RGD, Feb 2006]
KEGG pathways: Ether lipid metabolism; Fat digestion and absorption; Fc gamma R-mediated phagocytosis; Glycerolipid metabolism; Glycerophospholipid metabolism; Metabolic pathways; Sphingolipid metabolism; Triacylglycerol biosynthesis
Reactome pathways: Metabolism; Metabolism of lipids and lipoproteins; Sphingolipid de novo biosynthesis; Sphingolipid metabolism
GO function: lipid phosphatase activity (IEA); sphingosine-1-phosphate phosphatase activity (IEA)
GO process: Bergmann glial cell differentiation (IEA); blood vessel development (IEA); canonical Wnt signaling pathway involved in positive regulation of cell-cell adhesion (IEA); canonical Wnt signaling pathway involved in positive regulation of endothelial cell migration (IEA); canonical Wnt signaling pathway involved in positive regulation of wound healing (IEA); gastrulation with mouth forming second (IEA); homotypic cell-cell adhesion (IEA); negative regulation of protein phosphorylation (IEA); phospholipid metabolic process (IEA); positive regulation of peptidyl-tyrosine phosphorylation (IEA); positive regulation of sequence-specific DNA binding transcription factor activity (IEA); protein stabilization (IEA); regulation of sphingolipid mediated signaling pathway (IEA); regulation of Wnt signaling pathway (IEA)
GO component: extracellular vesicular exosome (IEA); plasma membrane (IEA)
Domains: Lipid phosphate phosphohydrolase 3; Phosphatidic acid phosphatase type 2/haloperoxidase